A drug

Properties
- Formula: C5H9NO4S
- Exact mass: 179.0252
- Mol weight: 179.20

Efficacy
- Mucolytic

The drug described above: Carbocysteine (USAN)
KEGG drug D06393
Also called: Carbocisteine (INN); Mucofan (TN)

Classification
- Anatomical Therapeutic Chemical (ATC) classification > R RESPIRATORY SYSTEM > R05 COUGH AND COLD PREPARATIONS > R05C EXPECTORANTS, EXCL. COMBINATIONS WITH COUGH SUPPRESSANTS > R05CB Mucolytics > R05CB03 Carbocisteine
- Risk category of Japanese OTC drugs > Second-class OTC drugs > Inorganic and organic chemicals > Carbocysteine
- Rx-to-OTC switch list in Japan [br08314.html]

Comment
- Cysteine derivative
- ATC code: R05CB03
- Chemical structure group: DG01071
- Product (DG01071): D00175<JP>

Cross-references
- CAS: 2387-59-9
- PubChem: 47208050
- LigandBox: D06393
